# GntR - Enterobacteriales

Organism: Enterobacteriales
Source: RegPrecise 3
Regulator type: Transcription factor
Regulation mode: repressor
Genomes: Salmonella typhimurium LT2 (10 genes); Yersinia pestis KIM (3 genes); Erwinia carotovora subsp. atroseptica SCRI1043 (5 genes); Photorhabdus luminescens subsp. laumondii TTO1 (2 genes); Klebsiella pneumoniae subsp. pneumoniae MGH 78578 (5 genes); Citrobacter koseri ATCC BAA-895 (8 genes); Serratia proteamaculans 568 (12 genes); Enterobacter sp. 638 (5 genes); Edwardsiella tarda EIB202 (2 genes); Escherichia coli str. K-12 substr. MG1655 (10 genes); Proteus mirabilis HI4320 (4 genes); Erwinia amylovora ATCC 49946 (5 genes)
Most common sites: CAATGTTACCGATAACAGTT, TTATTTTACCGGTAACATGA, TGACGTTACCCATAACAAAT, ATATGTTACCCGTATCATTC, AACAGTTACCCGTAACAATT, AGATGTTACCCGTATCATTC

Regulated gene orthologs, most conserved first:
- gntK (Thermoresistant gluconokinase (EC 2.7.1.12)): 12 of 12 genomes (STM3542, y3876, ECA4159, plu0497, KPN_03801, CKO_04856, Spro_4497, Ent638_3845, ETAE_0135, b3437, PMI2673, EAM_3275)
- gntU (Low-affinity gluconate transporter): 11 of 12 genomes (STM3541, ECA4158, plu0498, KPN_03800, CKO_04855, Spro_4498, Ent638_3844, ETAE_0134, b4476, PMI2672, EAM_3274)
- edd (6-phosphogluconate dehydratase (EC 4.2.1.12)): 8 of 12 genomes (STM1885, ECA1836, KPN_02366, CKO_01115, Spro_4499, Ent638_2420, b1851, PMI2760)
- gntT (High-affinity H+/gluconate symporter): 8 of 12 genomes (STM3512, y3875, ECA1840, KPN_03785, CKO_04836, Spro_4651, Ent638_3828, b3415)
- eda (2-keto-3-deoxygluconate 6-phosphate aldolase (EC 4.1.2.14)): 7 of 12 genomes (STM1884, KPN_02365, CKO_01116, Spro_4500, Ent638_2419, b1850, PMI2761)
- idnO (Gluconate 5-dehydrogenase (EC 1.1.1.69)): 4 of 12 genomes (STM4483, CKO_02793, Spro_3288, b4266)
- idnR (L-idonate utilization transcriptional regulator IdnR, LacI family): 4 of 12 genomes (STM4481, CKO_02791, Spro_3289, b4264)
- idnD (L-idonate 5-dehydrogenase (EC 1.1.1.264)): 3 of 12 genomes (STM4484, Spro_3287, b4267)
- idnK (Thermoresistant gluconokinase (EC 2.7.1.12)): 2 of 12 genomes (STM4485, b4268)
- idnT (L-idonate and D-gluconate transporter): 2 of 12 genomes (STM4482, b4265)
- gadA (Gluconate 2-dehydrogenase subunit (EC 1.1.99.3)): 2 of 12 genomes (Spro_2136, EAM_0336)
- gadB (Gluconate 2-dehydrogenase, flavoprotein subunit (EC 1.1.99.3)): 2 of 12 genomes (Spro_2137, EAM_0337)
- gadC (Gluconate 2-dehydrogenase, cytochrome C subunit (EC 1.1.99.3)): 2 of 12 genomes (Spro_2138, EAM_0338)
- sdxX (putative 2-ketogluconate dehydrogenase): 1 of 12 genomes (y1651)
- uhpC (Predicted sugar-phosphate permease): 1 of 12 genomes (CKO_02792)

Biological process: Gluconate utilization
Effector: Gluconate
Regulator family: LacI
